Osteocraniostenosis
KEGG disease H02223
Also called: Gracile bone dysplasia
Category: Congenital malformation

Osteocraniostenosis, also known as gracile bone dysplasia (GCLEB), is a perinatally lethal condition characterized by gracile bones with thin diaphyses, premature closure of basal cranial sutures, and microphthalmia. It has been reported that individuals with GCLEB had mutations in FAM111A.

[Genes]
* FAM111A (FAM111 trypsin like peptidase A)

[Classification]
* Human diseases in ICD-11 classification > 20 Developmental anomalies > Multiple developmental anomalies or syndromes > LD24  Syndromes with skeletal anomalies as a major feature

[Cross-references]
* ICD-11: LD24.D
* MeSH: C537291
* OMIM: 602361

[References]
* Nyholm JL et al. Slender bone dysplasia (gracile). Am J Med Genet A 146A:3234-6 (2008) doi:10.1002/ajmg.a.31979
* Unger S et al. FAM111A mutations result in hypoparathyroidism and impaired skeletal development. Am J Hum Genet 92:990-5 (2013) doi:10.1016/j.ajhg.2013.04.020
